PABIR1 (Homo sapiens): relations recorded in Comparative Toxicogenomics Database

PABIR1 is affected by FR900359 [PMID 37730182]; Lactic Acid [PMID 30851411]; aflatoxin B1 [PMID 27153756]; atrazine [PMID 22378314]; caffeine [PMID 35688186]; copper(II) sulfate [PMID 19549813]; coumarin [PMID 35688186]; cylindrospermopsin [PMID 24921660]; doxorubicin [PMID 29803840]; genistein [PMID 18847459]; kojic acid [PMID 16595896]; leflunomide [PMID 28988120]; paracetamol [PMID 21420995, 33387578]; quercetin [PMID 35688186]; sunitinib [PMID 31533062]; urethane [PMID 28818685]; valproic acid [PMID 23179753, 29154799].